Membrane Lipid Metabolism in Escherichia coli CFT073
Subsystem of ic_1306, a genome-scale metabolic model of Escherichia coli CFT073. It holds 52 reactions and 15 genes.

1. Acyl-CoA dehydrogenase (hexanoyl-CoA), EC 1.3.99.3
   FAD + Hexanoyl-CoA (n-C6:0CoA) ⇌ FADH2 + Trans-Hex-2-enoyl-CoA  (cytosol)
   Genes: fadE

2. 3-hydroxyacyl-CoA dehydratase (3-hydroxyhexanoyl-CoA), EC 4.2.1.17, 4.2.1.74
   (S)-3-Hydroxyhexanoyl-CoA ⇌ H2O + Trans-Hex-2-enoyl-CoA  (cytosol)
   Genes: C_RS22640 or C_RS13690

3. Acyl-CoA dehydrogenase (octanoyl-CoA), EC 1.3.99.3, 1.3.99.-, 1.3.3.6, 1.3.8.8, 1.3.8.7
   FAD + Octanoyl-CoA (n-C8:0CoA) ⇌ FADH2 + Trans-Oct-2-enoyl-CoA  (cytosol)
   Genes: fadE

4. 3-hydroxyacyl-CoA dehydratase (3-hydroxyoctanoyl-CoA), EC 4.2.1.17, 4.2.1.74
   (S)-3-Hydroxyoctanoyl-CoA ⇌ H2O + Trans-Oct-2-enoyl-CoA  (cytosol)
   Genes: C_RS22640 or C_RS13690

5. Acyl-CoA dehydrogenase (decanoyl-CoA), EC 1.3.99.3
   Decanoyl-CoA (n-C10:0CoA) + FAD ⇌ Trans-Dec-2-enoyl-CoA + FADH2  (cytosol)
   Genes: fadE

6. 3-hydroxyacyl-CoA dehydratase (3-hydroxydecanoyl-CoA), EC 4.2.1.17, 4.2.1.74
   (S)-3-Hydroxydecanoyl-CoA ⇌ Trans-Dec-2-enoyl-CoA + H2O  (cytosol)
   Genes: C_RS22640 or C_RS13690

7. Acyl-CoA dehydrogenase (dodecanoyl-CoA), EC 1.3.99.3, 1.3.99.-, 1.3.3.6, 1.3.8.8, 1.3.8.7
   Dodecanoyl-CoA (n-C12:0CoA) + FAD ⇌ Trans-Dodec-2-enoyl-CoA + FADH2  (cytosol)
   Genes: fadE

8. 3-hydroxyacyl-CoA dehydratase (3-hydroxydodecanoyl-CoA), EC 4.2.1.17, 4.2.1.74
   (S)-3-Hydroxydodecanoyl-CoA ⇌ Trans-Dodec-2-enoyl-CoA + H2O  (cytosol)
   Genes: C_RS22640 or C_RS13690

9. Acyl-CoA dehydrogenase (tetradecanoyl-CoA), EC 1.3.99.3, 1.3.8.9, 1.3.99.-, 1.3.3.6, 1.3.8.8, 1.3.8.7
   FAD + Tetradecanoyl-CoA (n-C14:0CoA) ⇌ FADH2 + Trans-Tetradec-2-enoyl-CoA  (cytosol)
   Genes: fadE

10. 3-cis-2-trans-enoyl-CoA isomerase, EC 5.3.3.8
   Tetradecenoyl-CoA (n-C14:1CoA) ⇌ Trans-Tetradec-2-enoyl-CoA  (cytosol)
   Genes: C_RS22640

11. 3-hydroxyacyl-CoA dehydratase (3-hydroxytetradecanoyl-CoA), EC 4.2.1.17, 4.2.1.74
   (S)-3-Hydroxytetradecanoyl-CoA ⇌ H2O + Trans-Tetradec-2-enoyl-CoA  (cytosol)
   Genes: C_RS22640 or C_RS13690

12. Acyl-CoA dehydrogenase (octadecanoyl-CoA)
   FAD + Stearoyl-CoA (n-C18:0CoA) ⇌ FADH2 + Trans-Octadec-2-enoyl-CoA  (cytosol)
   Genes: fadE

13. 3-cis-2-trans-enoyl-CoA isomerase, EC 5.3.3.8
   Octadecenoyl-CoA (n-C18:1CoA) ⇌ Trans-Octadec-2-enoyl-CoA  (cytosol)
   Genes: C_RS22640

14. 3-hydroxyacyl-CoA dehydratase (3-hydroxyoctadecanoyl-CoA), EC 4.2.1.134, 4.2.1.17
   (S)-3-Hydroxyoctadecanoyl-CoA ⇌ H2O + Trans-Octadec-2-enoyl-CoA  (cytosol)
   Genes: C_RS22640 or C_RS13690

15. Acyl-CoA dehydrogenase (butanoyl-CoA), EC 1.3.99.3, 1.3.8.1, 1.3.99.-, 1.3.3.6, 1.3.8.7
   Butanoyl-CoA + FAD ⇌ Crotonoyl-CoA + FADH2  (cytosol)
   Genes: fadE

16. 3-hydroxyacyl-CoA dehydratase (3-hydroxybutanoyl-CoA), EC 4.2.1.150, 4.2.1.17, 4.2.1.55
   (S)-3-Hydroxybutanoyl-CoA ⇌ Crotonoyl-CoA + H2O  (cytosol)
   Genes: C_RS22640 or C_RS13690

17. 3-cis-2-trans-enoyl-CoA isomerase, EC 5.3.3.8
   Hexadecenoyl-CoA (n-C16:1CoA) ⇌ Trans-Hexadec-2-enoyl-CoA  (cytosol)
   Genes: C_RS22640

18. Acyl-CoA dehydrogenase (hexadecanoyl-CoA), EC 1.3.99.3, 1.3.8.9, 1.3.99.-, 1.3.3.6, 1.3.8.8, 1.3.8.7
   FAD + Palmitoyl-CoA (n-C16:0CoA) ⇌ FADH2 + Trans-Hexadec-2-enoyl-CoA  (cytosol)
   Genes: fadE

19. 3-hydroxyacyl-CoA dehydratase (3-hydroxyhexadecanoyl-CoA), EC 4.2.1.17, 4.2.1.74
   (S)-3-Hydroxyhexadecanoyl-CoA ⇌ H2O + Trans-Hexadec-2-enoyl-CoA  (cytosol)
   Genes: C_RS22640 or C_RS13690

20. 3-cis-2-trans-enoyl-CoA isomerase, EC 5.3.3.8
   Octadecenoyl-CoA (n-C18:1CoA) → Trans-Octadec-2-enoyl-CoA  (cytosol)
   Genes: C_RS22640

21. 3-cis-2-trans-enoyl-CoA isomerase, EC 5.3.3.8
   Hexadecenoyl-CoA (n-C16:1CoA) → Trans-Hexadec-2-enoyl-CoA  (cytosol)
   Genes: C_RS22640

22. 3-cis-2-trans-enoyl-CoA isomerase, EC 5.3.3.8
   Tetradecenoyl-CoA (n-C14:1CoA) → Trans-Tetradec-2-enoyl-CoA  (cytosol)
   Genes: C_RS22640

23. Acetyl-CoA C-acetyltransferase, EC 2.3.1.9
   2 Acetyl-CoA ⇌ Acetoacetyl-CoA + CoA  (cytosol)
   Genes: C_RS13125 or fadI or fadA

24. 3-hydroxyacyl-CoA dehydrogenase (acetoacetyl-CoA), EC 1.1.1.35
   Acetoacetyl-CoA + H+ + NADH ⇌ (S)-3-Hydroxybutanoyl-CoA + NAD+  (cytosol)
   Genes: C_RS22640 or C_RS13690

25. 3-hydroxyacyl-CoA dehydrogenase (acetoacetyl-CoA), EC 1.1.1.35
   (S)-3-Hydroxybutanoyl-CoA + NAD+ → Acetoacetyl-CoA + H+ + NADH  (cytosol)
   Genes: C_RS22640 or C_RS13690

26. Acetyl-CoA C-acyltransferase (butanoyl-CoA) (r), EC 2.3.1.9, 2.3.1.16
   Acetyl-CoA + Butanoyl-CoA ⇌ 3-Oxohexanoyl-CoA + CoA  (cytosol)
   Genes: fadI or fadA

27. 3-hydroxyacyl-CoA dehydrogenase (3-oxohexanoyl-CoA), EC 1.1.1.35, 1.1.1.211
   3-Oxohexanoyl-CoA + H+ + NADH ⇌ (S)-3-Hydroxyhexanoyl-CoA + NAD+  (cytosol)
   Genes: C_RS22640 or C_RS13690

28. 3-hydroxyacyl-CoA dehydrogenase (3-oxohexanoyl-CoA), EC 1.1.1.35, 1.1.1.211
   (S)-3-Hydroxyhexanoyl-CoA + NAD+ → 3-Oxohexanoyl-CoA + H+ + NADH  (cytosol)
   Genes: C_RS22640 or C_RS13690

29. Acetyl-CoA C-acyltransferase (hexanoyl-CoA) (r), EC 2.3.1.9
   Acetyl-CoA + Hexanoyl-CoA (n-C6:0CoA) ⇌ 3-Oxooctanoyl-CoA + CoA  (cytosol)
   Genes: fadI or fadA

30. 3-hydroxyacyl-CoA dehydrogenase (3-oxooctanoyl-CoA), EC 1.1.1.35, 1.1.1.211
   3-Oxooctanoyl-CoA + H+ + NADH ⇌ (S)-3-Hydroxyoctanoyl-CoA + NAD+  (cytosol)
   Genes: C_RS22640 or C_RS13690

31. 3-hydroxyacyl-CoA dehydrogenase (3-oxooctanoyl-CoA), EC 1.1.1.35, 1.1.1.211
   (S)-3-Hydroxyoctanoyl-CoA + NAD+ → 3-Oxooctanoyl-CoA + H+ + NADH  (cytosol)
   Genes: C_RS13690 or C_RS22640

32. Acetyl-CoA C-acyltransferase (octanoyl-CoA) (r), EC 2.3.1.9, 2.3.1.16
   Acetyl-CoA + Octanoyl-CoA (n-C8:0CoA) ⇌ 3-Oxodecanoyl-CoA + CoA  (cytosol)
   Genes: fadI or fadA

33. 3-hydroxyacyl-CoA dehydrogenase (3-oxodecanoyl-CoA), EC 1.1.1.35, 1.1.1.211
   3-Oxodecanoyl-CoA + H+ + NADH ⇌ (S)-3-Hydroxydecanoyl-CoA + NAD+  (cytosol)
   Genes: C_RS22640 or C_RS13690

34. 3-hydroxyacyl-CoA dehydrogenase (3-oxodecanoyl-CoA), EC 1.1.1.35, 1.1.1.211
   (S)-3-Hydroxydecanoyl-CoA + NAD+ → 3-Oxodecanoyl-CoA + H+ + NADH  (cytosol)
   Genes: C_RS22640 or C_RS13690

35. Acetyl-CoA C-acyltransferase (decanoyl-CoA) (r), EC 2.3.1.9
   Acetyl-CoA + Decanoyl-CoA (n-C10:0CoA) ⇌ 3-Oxododecanoyl-CoA + CoA  (cytosol)
   Genes: fadI or fadA

36. 3-hydroxyacyl-CoA dehydrogenase (3-oxododecanoyl-CoA), EC 1.1.1.35, 1.1.1.211
   3-Oxododecanoyl-CoA + H+ + NADH ⇌ (S)-3-Hydroxydodecanoyl-CoA + NAD+  (cytosol)
   Genes: C_RS22640 or C_RS13690

37. 3-hydroxyacyl-CoA dehydrogenase (3-oxododecanoyl-CoA), EC 1.1.1.35, 1.1.1.211
   (S)-3-Hydroxydodecanoyl-CoA + NAD+ → 3-Oxododecanoyl-CoA + H+ + NADH  (cytosol)
   Genes: C_RS22640 or C_RS13690

38. Acetyl-CoA C-acyltransferase (dodecanoyl-CoA) (r), EC 2.3.1.9, 2.3.1.16
   Acetyl-CoA + Dodecanoyl-CoA (n-C12:0CoA) ⇌ 3-Oxotetradecanoyl-CoA + CoA  (cytosol)
   Genes: fadI or fadA

39. 3-hydroxyacyl-CoA dehydrogenase (3-oxotetradecanoyl-CoA), EC 1.1.1.35, 1.1.1.211
   3-Oxotetradecanoyl-CoA + H+ + NADH ⇌ (S)-3-Hydroxytetradecanoyl-CoA + NAD+  (cytosol)
   Genes: C_RS22640 or C_RS13690

40. 3-hydroxyacyl-CoA dehydrogenase (3-oxotetradecanoyl-CoA), EC 1.1.1.35, 1.1.1.211
   (S)-3-Hydroxytetradecanoyl-CoA + NAD+ → 3-Oxotetradecanoyl-CoA + H+ + NADH  (cytosol)
   Genes: C_RS22640 or C_RS13690

41. Acetyl-CoA C-acyltransferase (tetradecanoyl-CoA) (r), EC 2.3.1.9, 2.3.1.16, 2.3.1.155
   Acetyl-CoA + Tetradecanoyl-CoA (n-C14:0CoA) ⇌ 3-Oxohexadecanoyl-CoA + CoA  (cytosol)
   Genes: fadI or fadA

42. 3-hydroxyacyl-CoA dehydrogenase (3-oxohexadecanoyl-CoA), EC 1.1.1.35, 1.1.1.211
   3-Oxohexadecanoyl-CoA + H+ + NADH ⇌ (S)-3-Hydroxyhexadecanoyl-CoA + NAD+  (cytosol)
   Genes: C_RS22640 or C_RS13690

43. 3-hydroxyacyl-CoA dehydrogenase (3-oxohexadecanoyl-CoA), EC 1.1.1.35, 1.1.1.211
   (S)-3-Hydroxyhexadecanoyl-CoA + NAD+ → 3-Oxohexadecanoyl-CoA + H+ + NADH  (cytosol)
   Genes: C_RS22640 or C_RS13690

44. Acetyl-CoA acyltransferase (hexadecanoyl-CoA), (r)
   3-Oxooctadecanoyl-CoA + CoA ⇌ Acetyl-CoA + Palmitoyl-CoA (n-C16:0CoA)  (cytosol)
   Genes: fadI or fadA

45. Acetyl-CoA carboxylase, EC 6.4.1.2
   Acetyl-CoA + ATP + Bicarbonate → ADP + H+ + Malonyl CoA + Phosphate  (cytosol)
   Genes: C_RS01025 and C_RS13565 and C_RS19015 and C_RS19020

46. Malonyl-CoA-ACP transacylase, EC 2.3.1.85, 2.3.1.86, 2.3.1.0, 2.3.1.39, 2.3.1.-
   Acyl carrier protein + Malonyl CoA ⇌ CoA + Malonyl-[acyl-carrier protein]  (cytosol)
   Genes: C_RS06400 and C_RS06390

47. Beta-ketoacyl-ACP synthase, EC 2.3.1.180, 2.3.1.85, 2.3.1.86, 2.3.1.179, 2.3.1.-, 2.3.1.41
   Acetyl-ACP + H+ + Malonyl-[acyl-carrier protein] → Acyl carrier protein + Acetoacetyl-ACP + CO2  (cytosol)
   Genes: C_RS13600 or C_RS06405

48. Acetyl-CoA ACP transacylase, EC 2.3.1.180, 2.3.1.85, 2.3.1.86, 2.3.1.179, 2.3.1.-, 2.3.1.38, 2.3.1.41
   Acyl carrier protein + Acetyl-CoA ⇌ Acetyl-ACP + CoA  (cytosol)
   Genes: C_RS06400 and C_RS06385

49. Beta-ketoacyl-ACP synthase (2), EC 2.3.1.180
   Acetyl-CoA + H+ + Malonyl-[acyl-carrier protein] → Acetoacetyl-ACP + CO2 + CoA  (cytosol)
   Genes: C_RS06385

50. Malonyl-ACP decarboxylase, EC 4.1.1.87
   H+ + Malonyl-[acyl-carrier protein] → Acetyl-ACP + CO2  (cytosol)
   Genes: C_RS13600

51. 3-hydroxyacyl-CoA dehydrogenase (3-oxooctadecanoyl-CoA), peroxisomal, EC 1.1.1.35
   3-Oxooctadecanoyl-CoA + H+ + NADH ⇌ (S)-3-Hydroxyoctadecanoyl-CoA + NAD+  (cytosol)
   Genes: C_RS22640 or C_RS13690

52. 3-hydroxyacyl-CoA dehydrogenase (3-oxooctadecanoyl-CoA), EC 1.1.1.35
   (S)-3-Hydroxyoctadecanoyl-CoA + NAD+ → 3-Oxooctadecanoyl-CoA + H+ + NADH  (cytosol)
   Genes: C_RS22640 or C_RS13690

Genes: C_RS13125, fadI, fadA, C_RS01025, C_RS13565, C_RS19015, C_RS19020, fadE, C_RS06400, C_RS06385, C_RS22640, C_RS13690, C_RS13600, C_RS06405, C_RS06390